Experimental Subsystems (part 2 of 2)

ModelSEED model template for archaea, version 6. Each reaction is followed by the functional roles that bring it into a model.

24 CDPglycerol + Diglucosyl-1,2 dipalmitoylglycerol <=> 24 CMP + 24 H+ + Palmitoyllipoteichoic acid (n=24), linked, unsubstituted (rxn10289; conditional)
  requires: CDP-glycerol:poly(glycerophosphate) glycerophosphotransferase (EC 2.7.8.12)
24 UDP-N-acetylglucosamine + Palmitoyllipoteichoic acid (n=24), linked, unsubstituted <=> 24 UDP + Palmitoyllipoteichoic acid (n=24), linked, N-acetyl-D-glucosamine (rxn10307; conditional)
  requires: Undecaprenyl-phosphate N-acetylglucosaminyl 1-phosphate transferase (EC 2.7.8.-) OR Undecaprenyl-phosphate alpha-N-acetylglucosaminyl 1-phosphate transferase (EC 2.7.8.33)
24 CDPglycerol + Diglucosyl-1,2 dimyristoylglycerol <=> 24 CMP + 24 H+ + Myristoyllipoteichoic acid (n=24), linked, unsubstituted (rxn10290; conditional)
  requires: CDP-glycerol:poly(glycerophosphate) glycerophosphotransferase (EC 2.7.8.12)
24 UDP-N-acetylglucosamine + Myristoyllipoteichoic acid (n=24), linked, unsubstituted <=> 24 UDP + Myristoyllipoteichoic acid (n=24), linked, N-acetyl-D-glucosamine (rxn10308; conditional)
  requires: Undecaprenyl-phosphate N-acetylglucosaminyl 1-phosphate transferase (EC 2.7.8.-) OR Undecaprenyl-phosphate alpha-N-acetylglucosaminyl 1-phosphate transferase (EC 2.7.8.33)
24 CDPglycerol + Diglucosyl-1,2 distearoylglycerol <=> 24 CMP + 24 H+ + Stearoyllipoteichoic acid (n=24), linked, unsubstituted (rxn10291; conditional)
  requires: CDP-glycerol:poly(glycerophosphate) glycerophosphotransferase (EC 2.7.8.12)
24 UDP-N-acetylglucosamine + Stearoyllipoteichoic acid (n=24), linked, unsubstituted <=> 24 UDP + Stearoyllipoteichoic acid (n=24), linked, N-acetyl-D-glucosamine (rxn10309; conditional)
  requires: Undecaprenyl-phosphate N-acetylglucosaminyl 1-phosphate transferase (EC 2.7.8.-) OR Undecaprenyl-phosphate alpha-N-acetylglucosaminyl 1-phosphate transferase (EC 2.7.8.33)
24 CDPglycerol + Diglucosyl-1,2 diisoheptadecanoylglycerol <=> 24 CMP + 24 H+ + Isoheptadecanoyllipoteichoic acid (n=24), linked, unsubstituted (rxn10292; conditional)
  requires: CDP-glycerol:poly(glycerophosphate) glycerophosphotransferase (EC 2.7.8.12)
24 UDP-N-acetylglucosamine + Isoheptadecanoyllipoteichoic acid (n=24), linked, unsubstituted <=> 24 UDP + Isoheptadecanoyllipoteichoic acid (n=24), linked, N-acetyl-D-glucosamine (rxn10310; conditional)
24 CDPglycerol + Diglucosyl-1,2 dianteisoheptadecanoylglycerol <=> 24 CMP + 24 H+ + Anteisoheptadecanoyllipoteichoic acid (n=24), linked, unsubstituted (rxn10293; conditional)
  requires: CDP-glycerol:poly(glycerophosphate) glycerophosphotransferase (EC 2.7.8.12)
24 UDP-N-acetylglucosamine + Anteisoheptadecanoyllipoteichoic acid (n=24), linked, unsubstituted <=> 24 UDP + Anteisoheptadecanoyllipoteichoic acid (n=24), linked, N-acetyl-D-glucosamine (rxn10311; conditional)
24 CDPglycerol + Diglucosyl-1,2 diisotetradecanoylglycerol <=> 24 CMP + 24 H+ + Isotetradecanoyllipoteichoic acid (n=24), linked, unsubstituted (rxn10294; conditional)
  requires: CDP-glycerol:poly(glycerophosphate) glycerophosphotransferase (EC 2.7.8.12)
24 UDP-N-acetylglucosamine + Isotetradecanoyllipoteichoic acid (n=24), linked, unsubstituted <=> 24 UDP + Isotetradecanoyllipoteichoic acid (n=24), linked, N-acetyl-D-glucosamine (rxn10312; conditional)
  requires: Undecaprenyl-phosphate N-acetylglucosaminyl 1-phosphate transferase (EC 2.7.8.-) OR Undecaprenyl-phosphate alpha-N-acetylglucosaminyl 1-phosphate transferase (EC 2.7.8.33)
24 CDPglycerol + Diglucosyl-1,2 diisopentadecanoylglycerol <=> 24 CMP + 24 H+ + Isopentadecanoyllipoteichoic acid (n=24), linked, unsubstituted (rxn10295; conditional)
  requires: CDP-glycerol:poly(glycerophosphate) glycerophosphotransferase (EC 2.7.8.12)
24 UDP-N-acetylglucosamine + Isopentadecanoyllipoteichoic acid (n=24), linked, unsubstituted <=> 24 UDP + Isopentadecanoyllipoteichoic acid (n=24), linked, N-acetyl-D-glucosamine (rxn10313; conditional)
  requires: Undecaprenyl-phosphate N-acetylglucosaminyl 1-phosphate transferase (EC 2.7.8.-) OR Undecaprenyl-phosphate alpha-N-acetylglucosaminyl 1-phosphate transferase (EC 2.7.8.33)
24 CDPglycerol + Diglucosyl-1,2 dianteisopentadecanoylglycerol <=> 24 CMP + 24 H+ + Anteisopentadecanoyllipoteichoic acid (n=24), linked, unsubstituted (rxn10296; conditional)
  requires: CDP-glycerol:poly(glycerophosphate) glycerophosphotransferase (EC 2.7.8.12)
24 UDP-N-acetylglucosamine + Anteisopentadecanoyllipoteichoic acid (n=24), linked, unsubstituted <=> 24 UDP + Anteisopentadecanoyllipoteichoic acid (n=24), linked, N-acetyl-D-glucosamine (rxn10314; conditional)
  requires: Undecaprenyl-phosphate N-acetylglucosaminyl 1-phosphate transferase (EC 2.7.8.-) OR Undecaprenyl-phosphate alpha-N-acetylglucosaminyl 1-phosphate transferase (EC 2.7.8.33)
24 CDPglycerol + Diglucosyl-1,2 diisohexadecanoylglycerol <=> 24 CMP + 24 H+ + Isohexadecanoyllipoteichoic acid (n=24), linked, unsubstituted (rxn10297; conditional)
  requires: CDP-glycerol:poly(glycerophosphate) glycerophosphotransferase (EC 2.7.8.12)
24 UDP-N-acetylglucosamine + Isohexadecanoyllipoteichoic acid (n=24), linked, unsubstituted <=> 24 UDP + Isohexadecanoyllipoteichoic acid (n=24), linked, N-acetyl-D-glucosamine (rxn10315; conditional)
  requires: Undecaprenyl-phosphate N-acetylglucosaminyl 1-phosphate transferase (EC 2.7.8.-) OR Undecaprenyl-phosphate alpha-N-acetylglucosaminyl 1-phosphate transferase (EC 2.7.8.33)
NAD + 6-Phospho-D-gluconate => NADH + CO2 + D-Ribulose5-phosphate (rxn11040; conditional)
  requires: 6-phosphogluconate dehydrogenase, decarboxylating (EC 1.1.1.44)
S-Adenosyl-L-methionine + Tetrahydropteroyltri-L-glutamate => S-Adenosyl-homocysteine + H+ + 5-Methyltetrahydropteroyltri-L-glutamate (rxn11944; conditional)
  requires: 5-methyltetrahydropteroyltriglutamate--homocysteine methyltransferase (EC 2.1.1.14)
H2O + ala-L-asp-L <=> L-Alanine + L-Aspartate (rxn12633; conditional)
  requires: Methionine aminopeptidase (EC 3.4.11.18) OR Cytosol aminopeptidase PepA (EC 3.4.11.1) OR Aminopeptidase YpdF (MP-, MA-, MS-, AP-, NP- specific) OR Membrane alanine aminopeptidase N (EC 3.4.11.2) OR Aminoacyl-histidine dipeptidase (Peptidase D) (EC 3.4.13.3) OR Isoaspartyl aminopeptidase (EC 3.4.19.5) OR Peptidase B (EC 3.4.11.23) OR Asp-X dipeptidase
L-Alanine [extracellular] + Na+ [extracellular] <=> L-Alanine [cytosol] + Na+ [cytosol] (rxn05215; conditional)
  requires: Sodium:alanine symporter family protein
H+ [cytosol] + Na+ [extracellular] <=> H+ [extracellular] + Na+ [cytosol] (rxn05209; conditional)
  requires: Na(+) H(+) antiporter subunit G (TC 2.A.63.1.3) OR sodium/hydrogen exchanger family protein OR Na(+) H(+) antiporter subunit F (TC 2.A.63.1.3) OR Na(+) H(+) antiporter subunit A (TC 2.A.63.1.3) OR Na(+) H(+) antiporter subunit B (TC 2.A.63.1.3) OR NA+/H+ antiporter NapA OR Na+/H+ antiporter NhaA type OR Na(+) H(+) antiporter subunit C (TC 2.A.63.1.3) OR Na+/H+ antiporter OR Na(+) H(+) antiporter subunit D (TC 2.A.63.1.3) OR Na(+) H(+) antiporter subunit E (TC 2.A.63.1.3) OR Na+/H+ antiporter NhaP OR Na+/H+ antiporter NhaA OR Na+/H+ antiporter NhaD and related arsenite permeases OR NhaP-type Na+/H+ or K+/H+ antiporter OR Na+/H+ antiporter, CPA1 family OR probable Na+/H+ antiporter, CPA1 family OR sodium/proton antiporter OR plasma membrane sodium ion/proton antiporter Sod2 OR Na+/H+ antiporter family protein OR Na+/H+ antiporter Nhas3 OR Na+/H+-exchanging protein (Na+/H+ antiporter) OR probable Na/H+ antiporter OR Na(+) H(+) antiporter subunit G (TC 2.A.63.1.2) OR Multisubunit Na+/H+ antiporter, MnhC subunit OR Na+/H+ antiporter precursor OR NapA-2 Na+/H+ antiporter OR Na(+) H(+) antiporter subunit D (TC 2.A.63.1.2) OR Multisubunit-sodium/proton-antiporter-like complex, protein F OR Multisubunit-sodium/proton-antiporter-like complex, protein X OR Na+/H+ antiporter subunit OR putative Na+/H+ antiporter subunit OR Na(+) H(+) antiporter subunit E (TC 2.A.63.1.2) OR Na+/H+ antiporter, ortholog YQKI B.subtilis OR Na(+) H(+) antiporter subunit F (TC 2.A.63.1.2) OR Na+ or Li+/H+ antiporter NhaB OR Inner membrane protein YrbG, predicted calcium/sodium:proton antiporter OR Multisubunit-sodium/proton-antiporter-like complex, protein D OR Na(+) H(+) antiporter subunit B (TC 2.A.63.1.2) OR NA+/H+ antiporter (napA), putative OR Multisubunit-sodium/proton-antiporter-like complex, protein B OR Multisubunit-sodium/proton-antiporter-like complex, protein C OR Putative multicomponent Na+:H+ antiporter subunit B OR Na(+) H(+) antiporter subunit C (TC 2.A.63.1.2) OR COG1757: Na+/H+ antiporter OR Na+/H+ antiporter involved in sodium and potassium efflux through the plasma membrane OR Putative multicomponent Na+:H+ antiporter subunit C OR Multisubunit-sodium/proton-antiporter-like complex, protein E OR Na+/H+ antiporter NhaD and related arsenite permeases-like OR NhaC, Na+/H+ antiporter OR Na+/H+ antiporter NhaC OR multisubunit Na+/H+ antiporter, MnhB subunit OR Multisubunit Na+/H+ antiporter, MnhF subunit OR Na+/H+ antiporter NhaB OR Na+/H+ antiporter NhaD type OR Na+/H+ antiporter MnhB subunit-related protein OR Na(+) H(+) antiporter subunit A (TC 2.A.63.1.2) OR Na+/H+ antiporter NapA-like protein OR Na+/H+ antiporter cdu2 OR Multisubunit-sodium/proton-antiporter-like complex, protein G OR putative Na+/H+ antiporter OR Na+/H+ antiporter-like protein OR Na+/H+ antiporter, putative OR Na+/H+ antiporter, NhaP family OR NhaP-type Na+/H+ and K+/H+ antiporter OR putative sodium/proton antiporter OR probable sodium/proton antiporter OR NhaP-type Na+/H+ and K+/H+ antiporters
L-Glutamate [extracellular] + Na+ [extracellular] <=> L-Glutamate [cytosol] + Na+ [cytosol] (rxn05298; conditional)
  requires: Sodium/glutamate symport protein OR Proton/sodium-glutamate symport protein OR Sodium/glutamate symporter
L-Glutamate + H+ + L-3-Cyanoalanine => H2O + CO2 + gamma-Glutamyl-3-aminopropiononitrile (rxn02792; conditional)
  requires: Gamma-glutamyltranspeptidase (EC 2.3.2.2)
H2O + gly-glu-L <=> L-Glutamate + Glycine (rxn12634; conditional)
  requires: Methionine aminopeptidase (EC 3.4.11.18) OR Cytosol aminopeptidase PepA (EC 3.4.11.1) OR Aminopeptidase YpdF (MP-, MA-, MS-, AP-, NP- specific) OR Membrane alanine aminopeptidase N (EC 3.4.11.2) OR Aminoacyl-histidine dipeptidase (Peptidase D) (EC 3.4.13.3) OR Isoaspartyl aminopeptidase (EC 3.4.19.5) OR Peptidase B (EC 3.4.11.23) OR Asp-X dipeptidase
H2O + Gly-Met <=> Glycine + L-Methionine (rxn12635; conditional)
  requires: Methionine aminopeptidase (EC 3.4.11.18) OR Cytosol aminopeptidase PepA (EC 3.4.11.1) OR Aminopeptidase YpdF (MP-, MA-, MS-, AP-, NP- specific) OR Membrane alanine aminopeptidase N (EC 3.4.11.2) OR Aminoacyl-histidine dipeptidase (Peptidase D) (EC 3.4.13.3) OR Isoaspartyl aminopeptidase (EC 3.4.19.5) OR Peptidase B (EC 3.4.11.23) OR Asp-X dipeptidase
H2O + H+ + met-L-ala-L <=> L-Alanine + L-Methionine (rxn12636; conditional)
  requires: Methionine aminopeptidase (EC 3.4.11.18) OR Cytosol aminopeptidase PepA (EC 3.4.11.1) OR Aminopeptidase YpdF (MP-, MA-, MS-, AP-, NP- specific) OR Membrane alanine aminopeptidase N (EC 3.4.11.2) OR Aminoacyl-histidine dipeptidase (Peptidase D) (EC 3.4.13.3) OR Isoaspartyl aminopeptidase (EC 3.4.19.5) OR Peptidase B (EC 3.4.11.23) OR Asp-X dipeptidase
H2O + L-alanylglycine <=> Glycine + L-Alanine (rxn12641; conditional)
  requires: Methionine aminopeptidase (EC 3.4.11.18) OR Cytosol aminopeptidase PepA (EC 3.4.11.1) OR Aminopeptidase YpdF (MP-, MA-, MS-, AP-, NP- specific) OR Membrane alanine aminopeptidase N (EC 3.4.11.2) OR Aminoacyl-histidine dipeptidase (Peptidase D) (EC 3.4.13.3) OR Isoaspartyl aminopeptidase (EC 3.4.19.5) OR Peptidase B (EC 3.4.11.23) OR Asp-X dipeptidase
H2O + Ala-His <=> L-Alanine + L-Histidine (rxn12642; conditional)
  requires: Methionine aminopeptidase (EC 3.4.11.18) OR Cytosol aminopeptidase PepA (EC 3.4.11.1) OR Aminopeptidase YpdF (MP-, MA-, MS-, AP-, NP- specific) OR Membrane alanine aminopeptidase N (EC 3.4.11.2) OR Aminoacyl-histidine dipeptidase (Peptidase D) (EC 3.4.13.3) OR Isoaspartyl aminopeptidase (EC 3.4.19.5) OR Peptidase B (EC 3.4.11.23) OR Asp-X dipeptidase
H2O + gly-asp-L <=> Glycine + L-Aspartate (rxn12637; conditional)
  requires: Methionine aminopeptidase (EC 3.4.11.18) OR Cytosol aminopeptidase PepA (EC 3.4.11.1) OR Aminopeptidase YpdF (MP-, MA-, MS-, AP-, NP- specific) OR Membrane alanine aminopeptidase N (EC 3.4.11.2) OR Aminoacyl-histidine dipeptidase (Peptidase D) (EC 3.4.13.3) OR Isoaspartyl aminopeptidase (EC 3.4.19.5) OR Peptidase B (EC 3.4.11.23) OR Asp-X dipeptidase
L-Aspartate [extracellular] + H+ [extracellular] <=> L-Aspartate [cytosol] + H+ [cytosol] (rxn05217; conditional)
  requires: Glutamate-aspartate carrier protein OR Proton/aspartate symporter OR Proton/glutamate symporter OR Aspartate-proton symporter OR Proton/aspartate symport protein
H2O + gly-pro-L => Glycine + L-Proline (rxn12638; conditional)
  requires: Methionine aminopeptidase (EC 3.4.11.18) OR Cytosol aminopeptidase PepA (EC 3.4.11.1) OR Aminopeptidase YpdF (MP-, MA-, MS-, AP-, NP- specific) OR Membrane alanine aminopeptidase N (EC 3.4.11.2) OR Aminoacyl-histidine dipeptidase (Peptidase D) (EC 3.4.13.3) OR Isoaspartyl aminopeptidase (EC 3.4.19.5) OR Peptidase B (EC 3.4.11.23) OR Asp-X dipeptidase
H2O + Ala-Gln <=> L-Alanine + L-Glutamine (rxn12639; conditional)
  requires: Cytosol aminopeptidase PepA (EC 3.4.11.1) OR Aminopeptidase YpdF (MP-, MA-, MS-, AP-, NP- specific) OR Membrane alanine aminopeptidase N (EC 3.4.11.2) OR Peptidase B (EC 3.4.11.23)
H2O + ala-L-glu-L <=> L-Glutamate + L-Alanine (rxn12640; conditional)
  requires: Methionine aminopeptidase (EC 3.4.11.18) OR Cytosol aminopeptidase PepA (EC 3.4.11.1) OR Aminopeptidase YpdF (MP-, MA-, MS-, AP-, NP- specific) OR Membrane alanine aminopeptidase N (EC 3.4.11.2) OR Aminoacyl-histidine dipeptidase (Peptidase D) (EC 3.4.13.3) OR Isoaspartyl aminopeptidase (EC 3.4.19.5) OR Peptidase B (EC 3.4.11.23) OR Asp-X dipeptidase
H2O + Ala-Leu => L-Alanine + L-Leucine (rxn12643; conditional)
  requires: Methionine aminopeptidase (EC 3.4.11.18) OR Cytosol aminopeptidase PepA (EC 3.4.11.1) OR Aminopeptidase YpdF (MP-, MA-, MS-, AP-, NP- specific) OR Membrane alanine aminopeptidase N (EC 3.4.11.2) OR Aminoacyl-histidine dipeptidase (Peptidase D) (EC 3.4.13.3) OR Isoaspartyl aminopeptidase (EC 3.4.19.5) OR Peptidase B (EC 3.4.11.23) OR Asp-X dipeptidase
H+ [extracellular] + L-Leucine [extracellular] <=> H+ [cytosol] + L-Leucine [cytosol] (rxn05243; conditional)
  requires: Branched-chain amino acid transport system carrier protein OR branched-chain amino acid transport
H2O + ala-L-Thr-L <=> L-Alanine + L-Threonine (rxn12644; conditional)
  requires: Methionine aminopeptidase (EC 3.4.11.18) OR Cytosol aminopeptidase PepA (EC 3.4.11.1) OR Aminopeptidase YpdF (MP-, MA-, MS-, AP-, NP- specific) OR Membrane alanine aminopeptidase N (EC 3.4.11.2) OR Aminoacyl-histidine dipeptidase (Peptidase D) (EC 3.4.13.3) OR Isoaspartyl aminopeptidase (EC 3.4.19.5) OR Peptidase B (EC 3.4.11.23) OR Asp-X dipeptidase
H2O + gly-asn-L <=> Glycine + L-Asparagine (rxn12645; conditional)
  requires: Methionine aminopeptidase (EC 3.4.11.18) OR Cytosol aminopeptidase PepA (EC 3.4.11.1) OR Aminopeptidase YpdF (MP-, MA-, MS-, AP-, NP- specific) OR Membrane alanine aminopeptidase N (EC 3.4.11.2) OR Aminoacyl-histidine dipeptidase (Peptidase D) (EC 3.4.13.3) OR Isoaspartyl aminopeptidase (EC 3.4.19.5) OR Peptidase B (EC 3.4.11.23) OR Asp-X dipeptidase
H+ [extracellular] + L-Asparagine [extracellular] <=> H+ [cytosol] + L-Asparagine [cytosol] (rxn05508; conditional)
  requires: L-asparagine permease
H2O + Gly-Gln <=> Glycine + L-Glutamine (rxn12646; conditional)
  requires: Methionine aminopeptidase (EC 3.4.11.18) OR Cytosol aminopeptidase PepA (EC 3.4.11.1) OR Aminopeptidase YpdF (MP-, MA-, MS-, AP-, NP- specific) OR Membrane alanine aminopeptidase N (EC 3.4.11.2) OR Aminoacyl-histidine dipeptidase (Peptidase D) (EC 3.4.13.3) OR Isoaspartyl aminopeptidase (EC 3.4.19.5) OR Peptidase B (EC 3.4.11.23) OR Asp-X dipeptidase
H2O + Gly-Cys <=> Glycine + L-Cysteine (rxn12844; conditional)
  requires: Methionine aminopeptidase (EC 3.4.11.18) OR Cytosol aminopeptidase PepA (EC 3.4.11.1) OR Aminopeptidase YpdF (MP-, MA-, MS-, AP-, NP- specific) OR Membrane alanine aminopeptidase N (EC 3.4.11.2) OR Aminoacyl-histidine dipeptidase (Peptidase D) (EC 3.4.13.3) OR Isoaspartyl aminopeptidase (EC 3.4.19.5) OR Peptidase B (EC 3.4.11.23) OR Asp-X dipeptidase
Succinate + H+ + Cystathionine <=> L-Cysteine + O-Succinyl-L-homoserine (rxn01816; conditional)
  requires: Cystathionine gamma-synthase (EC 2.5.1.48)
H2O + Gly-Leu <=> Glycine + L-Leucine (rxn12845; conditional)
  requires: Methionine aminopeptidase (EC 3.4.11.18) OR Cytosol aminopeptidase PepA (EC 3.4.11.1) OR Aminopeptidase YpdF (MP-, MA-, MS-, AP-, NP- specific) OR Membrane alanine aminopeptidase N (EC 3.4.11.2) OR Aminoacyl-histidine dipeptidase (Peptidase D) (EC 3.4.13.3) OR Isoaspartyl aminopeptidase (EC 3.4.19.5) OR Peptidase B (EC 3.4.11.23) OR Asp-X dipeptidase
H2O + Gly-Phe <=> Glycine + L-Phenylalanine (rxn12846; conditional)
  requires: Methionine aminopeptidase (EC 3.4.11.18) OR Cytosol aminopeptidase PepA (EC 3.4.11.1) OR Aminopeptidase YpdF (MP-, MA-, MS-, AP-, NP- specific) OR Membrane alanine aminopeptidase N (EC 3.4.11.2) OR Aminoacyl-histidine dipeptidase (Peptidase D) (EC 3.4.13.3) OR Isoaspartyl aminopeptidase (EC 3.4.19.5) OR Peptidase B (EC 3.4.11.23) OR Asp-X dipeptidase
H2O + Gly-Tyr <=> Glycine + L-Tyrosine (rxn12847; conditional)
  requires: Methionine aminopeptidase (EC 3.4.11.18) OR Cytosol aminopeptidase PepA (EC 3.4.11.1) OR Aminopeptidase YpdF (MP-, MA-, MS-, AP-, NP- specific) OR Membrane alanine aminopeptidase N (EC 3.4.11.2) OR Aminoacyl-histidine dipeptidase (Peptidase D) (EC 3.4.13.3) OR Isoaspartyl aminopeptidase (EC 3.4.19.5) OR Peptidase B (EC 3.4.11.23) OR Asp-X dipeptidase
ATP + L-Tyrosine + L-Cysteine + 1-deoxy-D-xylulose5-phosphate => H2O + CO2 + PPi + AMP + L-Alanine + 2 H+ + 4-Methyl-5--2-phosphoethyl-thiazole + 4-Hydroxy-benzylalcohol (rxn09310; conditional)
H2O [cytosol] + ATP [cytosol] + Xylose [extracellular] => ADP [cytosol] + Phosphate [cytosol] + H+ [cytosol] + Xylose [cytosol] (rxn05167; conditional)
  requires: D-xylose transport ATP-binding protein XylG AND Xylose ABC transporter, periplasmic xylose-binding protein XylF AND Xylose ABC transporter, permease protein XylH AND Xylose ABC transporter, permease protein 2 AND Xylose ABC transporter, permease component 2 AND Xylose ABC transporter permease protein AND Xylose ABC transporter, substrate-binding component AND D-xylose ABC transporter, ATP-binding protein XylG AND D-xylose ABC transporter, substrate-binding protein XylF AND Xylose ABC transporter, ATP-binding component AND D-xylose ABC transporter, permease protein XylH AND Xylose ABC transporter, permease component AND Xylose ABC transporter, permease protein 1
H+ [extracellular] + Xylose [extracellular] <=> H+ [cytosol] + Xylose [cytosol] (rxn05671; conditional)
  requires: Arabinose-proton symporter OR Xyloside transporter XynT OR (D-xylose proton-symporter XylT AND D-xylose proton-symporter XylE)
H2O [cytosol] + ATP [cytosol] + Ni2+ [extracellular] => ADP [cytosol] + Phosphate [cytosol] + H+ [cytosol] + Ni2+ [cytosol] (rxn05174; conditional)
  requires: HoxN/HupN/NixA family nickel/cobalt transporter OR (Nickel ABC transporter, permease protein NikB (TC 3.A.1.5.3) AND Nickel ABC transporter, permease protein NikC2 (TC 3.A.1.5.3) AND Nickel ABC transporter, substrate-binding protein NikA (TC 3.A.1.5.3) AND Nickel transport ATP-binding protein nikE2 (TC 3.A.1.5.3) AND ABC transporter, ATP-binding protein (cluster 5, nickel/peptides/opines) AND Nickel ABC transporter, ATP-binding protein NikE2 (TC 3.A.1.5.3) AND Nickel ABC transporter, periplasmic nickel-binding protein NikA (TC 3.A.1.5.3) AND Nickel transport system permease protein nikC (TC 3.A.1.5.3) AND Nickel ABC transporter, ATP-binding protein NikE (TC 3.A.1.5.3) AND Nickel ABC transporter, permease protein NikB2 (TC 3.A.1.5.3) AND ABC transporter, permease protein 1 MA0842 (cluster 5, nickel/peptides/opines) AND Nickel ABC transporter, ATP-binding protein NikD2 (TC 3.A.1.5.3) AND Nickel transport system permease protein nikB (TC 3.A.1.5.3) AND Nickel ABC transporter, periplasmic nickel-binding protein nikA2 (TC 3.A.1.5.3) AND Nickel ABC transporter, permease protein NikC (TC 3.A.1.5.3) AND ABC transporter, permease protein 2 (cluster 5, nickel/peptides/opines) AND Nickel ABC transporter, ATP-binding protein NikD (TC 3.A.1.5.3) AND Nickel transport system permease protein nikB2 (TC 3.A.1.5.3) AND Nickel transport ATP-binding protein nikD2 (TC 3.A.1.5.3) AND Nickel transport ATP-binding protein nikE (TC 3.A.1.5.3) AND ABC transporter, permease protein 1 (cluster 5, nickel/peptides/opines) AND Nickel transport system permease protein nikC2 (TC 3.A.1.5.3) AND Nickel transport ATP-binding protein nikD (TC 3.A.1.5.3) AND Nickel ABC transporter periplasmic component NikK AND Nickel ABC transporter, substrate-binding protein NikA2 (TC 3.A.1.5.3))
H+ [extracellular] + Guanosine [extracellular] <=> H+ [cytosol] + Guanosine [cytosol] (rxn05204; conditional)
  requires: Nucleoside permease nupG OR Nucleoside:H+ symporter:Major facilitator superfamily MFS_1 OR Nucleoside:H+ symporter:Major facilitator superfamily OR nucleoside:H+ symporter
H+ [extracellular] + Citrate [extracellular] <=> H+ [cytosol] + Citrate [cytosol] (rxn05211; conditional)
  requires: Citrate transporter OR L-malate or citrate/H+ symporter CimH (TC 2.A.24.2.4) OR Citrate-proton symporter OR Citrate/H+ symporter of CitMHS family
D-Glucose [extracellular] + H+ [cytosol] + D-Mannose [cytosol] <=> D-Glucose [cytosol] + H+ [extracellular] + D-Mannose [extracellular] (rxn05225; conditional)
  requires: Glucose/mannose:H+ symporter GlcP
D-Glucose [extracellular] + H+ [extracellular] => D-Glucose [cytosol] + H+ [cytosol] (rxn05573; conditional)
  requires: Glucose/mannose:H+ symporter GlcP OR Homolog of fucose/glucose/galactose permeases OR Glucose:proton symporter GlcU
H+ [extracellular] + L-Isoleucine [extracellular] <=> H+ [cytosol] + L-Isoleucine [cytosol] (rxn05244; conditional)
  requires: Branched-chain amino acid transport system carrier protein OR branched-chain amino acid transport
Phosphate [extracellular] + 3 Na+ [extracellular] => Phosphate [cytosol] + 3 Na+ [cytosol] (rxn05313; conditional)
  requires: Sodium-dependent phosphate transporter
H2O [cytosol] + ATP [cytosol] + Na+ [cytosol] => ADP [cytosol] + Phosphate [cytosol] + H+ [cytosol] + Na+ [extracellular] (rxn05622; conditional)
  requires: catalyses ATP-dependent electrogenic Na+ extrusion without mechanistically coupled H+ or K+ uptake
Ca2+ [cytosol] + H+ [extracellular] <=> Ca2+ [extracellular] + H+ [cytosol] (rxn05514; conditional)
  requires: Calcium/proton antiporter OR calcium/proton exchanger OR Inner membrane protein YrbG, predicted calcium/sodium:proton antiporter OR putative calcium/proton antiporter OR Ca2+/H+ antiporter OR calcium/proton antiporter, putative OR calcium/proton antiporter, CaCA family
H2O [cytosol] + ATP [cytosol] + Cd2+ [cytosol] => ADP [cytosol] + Phosphate [cytosol] + H+ [cytosol] + Cd2+ [extracellular] (rxn05516; conditional)
  requires: Lead, cadmium, zinc and mercury transporting ATPase (EC 3.6.3.3) (EC 3.6.3.5)
H+ [extracellular] + chromate [cytosol] <=> H+ [cytosol] + chromate [extracellular] (rxn05526; conditional)
  requires: Chromate transport protein
H+ [extracellular] + GABA [extracellular] <=> H+ [cytosol] + GABA [cytosol] (rxn05564; conditional)
  requires: gamma-aminobutyrate (GABA) permease
H+ [extracellular] + Galactose [extracellular] <=> H+ [cytosol] + Galactose [cytosol] (rxn05566; conditional)
  requires: Arabinose-proton symporter OR Homolog of fucose/glucose/galactose permeases OR Galactose-proton symport
H2O [cytosol] + ATP [cytosol] + LACT [extracellular] => ADP [cytosol] + Phosphate [cytosol] + H+ [cytosol] + LACT [cytosol] (rxn05598; conditional)
  requires: Predicted rhamnose oligosaccharide ABC transport system, permease component 2 AND Predicted rhamnose oligosaccharide ABC transport system, substrate-binding component AND Predicted rhamnose oligosaccharide ABC transport system, permease component
H+ [extracellular] + D-Mannose [extracellular] <=> H+ [cytosol] + D-Mannose [cytosol] (rxn05611; conditional)
  requires: Glucose/mannose:H+ symporter GlcP
H+ [extracellular] + L-Valine [extracellular] <=> H+ [cytosol] + L-Valine [cytosol] (rxn05669; conditional)
  requires: Branched-chain amino acid transport system carrier protein OR branched-chain amino acid transport
ATP + H2CO3 + Holo-[carboxylase] => ADP + Phosphate + H+ + Carboxybiotin-carboxyl-carrier protein (rxn06672; conditional)
  requires: Biotin-protein ligase (EC 6.3.4.15) AND Biotin carboxyl carrier protein of acetyl-CoA carboxylase AND Biotin operon repressor AND Biotin carboxylase of acetyl-CoA carboxylase (EC 6.3.4.14)
Acetyl-CoA + Carboxybiotin-carboxyl-carrier protein => Malonyl-CoA + Holo-[carboxylase] (rxn06673; conditional)
  requires: Acetyl-coenzyme A carboxyl transferase alpha chain (EC 6.4.1.2) AND Acetyl-coenzyme A carboxyl transferase beta chain (EC 6.4.1.2)
NAD + CoA + 2-Oxoglutarate => NADH + CO2 + Succinyl-CoA (rxn08094; conditional)
L-Serine + CDP-1,2-didodecanoylglycerol => CMP + 2 H+ + phosphatidylserine didodecanoyl (rxn09205; conditional)
  requires: CDP-diacylglycerol--serine O-phosphatidyltransferase (EC 2.7.8.8)
L-Serine + CDP-1,2-ditetradecanoylglycerol => CMP + 2 H+ + phosphatidylserine ditetradecanoyl (rxn09206; conditional)
  requires: CDP-diacylglycerol--serine O-phosphatidyltransferase (EC 2.7.8.8)
L-Serine + CDP-1,2-ditetradec-7-enoylglycerol => CMP + 2 H+ + phosphatidylserine ditetradec-7-enoyl (rxn09207; conditional)
  requires: CDP-diacylglycerol--serine O-phosphatidyltransferase (EC 2.7.8.8)
L-Serine + CDP-1,2-dihexadecanoylglycerol => CMP + 2 H+ + phosphatidylserine dihexadecanoyl (rxn09208; conditional)
  requires: CDP-diacylglycerol--serine O-phosphatidyltransferase (EC 2.7.8.8)
L-Serine + CDP-1,2-dihexadec-9-enoylglycerol => CMP + 2 H+ + phosphatidylserine dihexadec-9-enoyl (rxn09209; conditional)
  requires: CDP-diacylglycerol--serine O-phosphatidyltransferase (EC 2.7.8.8)
L-Serine + CDP-1,2-dioctadecanoylglycerol => CMP + 2 H+ + phosphatidylserine dioctadecanoyl (rxn09210; conditional)
  requires: CDP-diacylglycerol--serine O-phosphatidyltransferase (EC 2.7.8.8)
L-Serine + CDP-1,2-dioctadec-11-enoylglycerol => CMP + 2 H+ + phosphatidylserine dioctadec-11-enoyl (rxn09211; conditional)
  requires: CDP-diacylglycerol--serine O-phosphatidyltransferase (EC 2.7.8.8)
2-Oxoglutarate [cytosol] + L-Malate [extracellular] <=> 2-Oxoglutarate [extracellular] + L-Malate [cytosol] (rxn09699; conditional)
  requires: 2-oxoglutarate/malate translocator-like protein
Glycerol-3-phosphate + CDP-1,2-diisoheptadecanoylglycerol <=> CMP + Diisoheptadecanoylphosphatidylglycerophosphate (rxn10259; conditional)
  requires: CDP-diacylglycerol--glycerol-3-phosphate 3-phosphatidyltransferase (EC 2.7.8.5)
Glycerol-3-phosphate + CDP-1,2-dianteisoheptadecanoylglycerol <=> CMP + Dianteisoheptadecanoylphosphatidylglycerophosphate (rxn10260; conditional)
  requires: CDP-diacylglycerol--glycerol-3-phosphate 3-phosphatidyltransferase (EC 2.7.8.5)
Glycerol-3-phosphate + CDP-1,2-diisotetradecanoylglycerol <=> CMP + Diisotetradecanoylphosphatidylglycerophosphate (rxn10261; conditional)
  requires: CDP-diacylglycerol--glycerol-3-phosphate 3-phosphatidyltransferase (EC 2.7.8.5)
Glycerol-3-phosphate + CDP-1,2-diisopentadecanoylglycerol <=> CMP + Diisopentadecanoylphosphatidylglycerophosphate (rxn10262; conditional)
  requires: CDP-diacylglycerol--glycerol-3-phosphate 3-phosphatidyltransferase (EC 2.7.8.5)
Glycerol-3-phosphate + CDP-1,2-dianteisopentadecanoylglycerol <=> CMP + Dianteisopentadecanoylphosphatidylglycerophosphate (rxn10263; conditional)
  requires: CDP-diacylglycerol--glycerol-3-phosphate 3-phosphatidyltransferase (EC 2.7.8.5)
Glycerol-3-phosphate + CDP-1,2-diisohexadecanoylglycerol <=> CMP + Diisohexadecanoylphosphatidylglycerophosphate (rxn10264; conditional)
  requires: CDP-diacylglycerol--glycerol-3-phosphate 3-phosphatidyltransferase (EC 2.7.8.5)
H2O [cytosol] + ATP [cytosol] + Pb [cytosol] => ADP [cytosol] + Phosphate [cytosol] + H+ [cytosol] + Pb [extracellular] (rxn10344; conditional)
  requires: Lead, cadmium, zinc and mercury transporting ATPase (EC 3.6.3.3) (EC 3.6.3.5)
H+ [extracellular] + Citrate-Mg [extracellular] <=> H+ [cytosol] + Citrate-Mg [cytosol] (rxn10855; conditional)
  requires: Magnesium citrate secondary transporter
NH3 [extracellular] + K+ [cytosol] <=> NH3 [cytosol] + K+ [extracellular] (rxn10868; conditional)